# 802249: reactions of human microbiome metabolites

Source: MiMeDB, the Microbial Metabolites Database

## Reactions (main precursor => main product)
Water => D-Glucose; enzyme: Alpha-Amylase, Extracellular (Strch1 -> Strch2); type: starch and sucrose metabolism, among them Anaerostipes caccae, Aneurinibacillus aneurinilyticus, Bacillus altitudinis, amyloliquefaciens, Bacillus amyloliquefaciens, Bacillus atrophaeus, Bacillus cereus, Bacillus clausii, Cytobacillus firmus, Bacillus flexus, Bacillus halodurans, Bacillus infantis, Bacillus licheniformis, Bacillus megaterium, Bacillus nealsonii, Bacillus sonorensis, Bacillus subtilis, Bacillus thermoamylovorans, Bacillus thuringiensis, Bacillus vallismortis, Bacteroides caccae, Bacteroides eggerthii, Bacteroides fragilis, Bacteroides stercoris, thetaiotaomicron, Bifidobacterium adolescentis, Bifidobacterium angulatum, Bifidobacterium boum, Bifidobacterium breve, Bifidobacterium dentium, Bifidobacterium gallicum, Bifidobacterium mongoliense, Bifidobacterium pseudocatenulatum, Bifidobacterium pseudolongum, Bifidobacterium ruminantium, Bifidobacterium thermacidophilum, Bifidobacterium thermophilum, Brachybacterium paraconglomeratum, Brevundimonas bacteroides, Butyrivibrio crossotus, Clostridium lentocellum, Cellulosimicrobium cellulans, acetobutylicum, beijerinckii, Clostridium botulinum, Clostridium butyricum, Hungatella hathewayi, Clostridium paraputrificum, Clostridium perfringens, Clostridium sartagoforme, Corynebacterium striatum, Dermacoccus nishinomiyaensis, Dysgonomonas gadei, Eggerthia catenaformis, Enterococcus asini, Enterococcus saccharolyticus, Amedibacillus dolichus, Eubacterium rectale, Eubacterium siraeum, Exiguobacterium aurantiacum, Faecalibacterium prausnitzii, Geobacillus stearothermophilus, Geobacillus vulcani, Kandleria vitulina, Lactobacillus amylolyticus, Lactobacillus gasseri, Lactococcus raffinolactis, Listeria grayi, Mitsuokella jalaludinii, Mitsuokella multacida, Nevskia ramosa, Paenibacillus alvei, Paenibacillus daejeonensis, Paenibacillus graminis, Paenibacillus lactis, Parabacteroides distasonis, Parabacteroides merdae, Prevotella buccae, Prevotella corporis, Prevotella denticola, Prevotella disiens, Prevotella intermedia, Prevotella loescheii, Prevotella melaninogenica, Prevotella nigrescens, Prevotella oralis, Prevotella veroralis, Acidipropionibacterium acidipropionici, Pseudomonas stutzeri, Roseburia intestinalis, Roseburia inulinivorans, Roseomonas mucosa, Rudanella lutea, Ruminococcus bromii, Scardovia inopinata, Sphingomonas paucimobilis, Spirosoma linguale, Streptococcus dysgalactiae, Streptococcus equi, Streptococcus gallolyticus, Streptococcus infantarius, Streptococcus mutans, Streptococcus oralis, Streptococcus salivarius, Streptococcus thoraltensis, Sulfolobus solfataricus, Trueperella pyogenes, Capnocytophaga ochracea, Bacillus mycoides, Bacillus pseudofirmus, Clostridium saccharoperbutylacetonicum, Bacteroides graminisolvens, Schaalia georgiae; source VMH